hsa-miR-1287-5p
Homo sapiens, miRTarBase

Content: experimentally tested microRNA to target interactions; genes are those of the organism named

Weak evidence from CLASH, PMID 23622248 (2):
- UBB (ubiquitin B)
- UFSP2 (UFM1 specific peptidase 2)

Weak evidence from HITS-CLIP, PMID 19536157 (1):
- ITPA (inosine triphosphatase)

Weak evidence from HITS-CLIP, PMID 23313552 (3):
AGBL5, LCOR, UTP18

Weak evidence from HITS-CLIP, PMID 23824327 (6):
ROBO1, NME6, PLEKHA2, LONP2, PARVB, SOX17

Weak evidence from HITS-CLIP, PMID 24906430 (1):
ZNF790

Weak evidence from HITS-CLIP, PMID 27418678 (1):
- ATP5PB (ATP synthase peripheral stalk-membrane subunit b)

Weak evidence from PAR-CLIP, PMID 20371350 (2):
VIM, MYO1C

Weak evidence from PAR-CLIP, PMID 21572407 (6):
- FAM89A (family with sequence similarity 89 member A)
- H2BC5 (H2B clustered histone 5)
- LAMTOR3 (late endosomal/lysosomal adaptor, MAPK and MTOR activator 3)
- NDRG1 (N-myc downstream regulated 1)
- TVP23B (trans-golgi network vesicle protein 23 homolog B)
- TVP23C (trans-golgi network vesicle protein 23 homolog C)

Weak evidence from PAR-CLIP, PMID 22012620 (7):
- DSN1 (DSN1 component of MIS12 kinetochore complex)
- FHDC1 (FH2 domain containing 1)
- MYCN (MYCN proto-oncogene, bHLH transcription factor)
- RFX7 (regulatory factor X7)
- SULT1B1 (sulfotransferase family 1B member 1)
- TIPE1 (TNF alpha induced protein 8 like 1)
- TXK (TXK tyrosine kinase)

Weak evidence from PAR-CLIP, PMID 22100165 (2):
CLCN6, GAS7

Weak evidence from PAR-CLIP, PMID 23446348 (9):
- FAM241A (family with sequence similarity 241 member A)
- GDI1 (GDP dissociation inhibitor 1)
- GRK7 (G protein-coupled receptor kinase 7)
- H2AX (H2A.X variant histone)
- MED16 (mediator complex subunit 16)
- MFAP2 (microfibril associated protein 2)
- PNMA2 (PNMA family member 2)
- RAB32 (RAB32, member RAS oncogene family)
- SHISA9 (shisa family member 9)

Weak evidence from PAR-CLIP, PMID 23592263 (7):
BSCL2 DNAJC10 GPR137C MAP3K9 POTED PTEN SOD2

Weak evidence from PAR-CLIP, PMID 24398324 (3):
GNG12, LITAF, PSMD7

Weak evidence from PAR-CLIP, PMID 26701625 (9):
FEM1A GNB1 ISY1-RAB43 PLXNA1 POTEG POTEM RAB43 THY1 UQCC3

Weak evidence from PAR-CLIP, PMID 27292025 (2):
- ITGA3 (integrin subunit alpha 3)
- BCL7B (BAF chromatin remodeling complex subunit BCL7B)
